Caption: Metabolic pathway of zearalenone. Shown are only the C-14-linked glucuronides and sulfates. C-16 conjugates may also be formed and are known from in vitro studies (Metzler et al. )
Paper: Feeding study for the mycotoxin zearalenone in yellow mealworm (Tenebrio molitor) larvae—investigation of biological impact and metabolic conversion. Kelly Niermans, et al. Mycotoxin Res. 2019;35(3):231-242. PMC6611894, F1
Pathway figure: Metabolic pathway of zearalenone
